5-methylcytosine-specific restriction enzyme subunit McrC
KEGG ortholog K19147
Symbol: mcrC

Functional classification
* KEGG Orthology (KO) > Brite Hierarchies > Protein families: signaling and cellular processes > Prokaryotic defense system
* Prokaryotic defense system > Restriction and modification system (R-M system) > Type IV R-M system

Genes in model organisms
* Escherichia coli K-12 MG1655: mcrC

Cross-references
* COG: COG4268

References
* Stewart FJ et al. Methyl-specific DNA binding by McrBC, a modification-dependent restriction enzyme. J Mol Biol 298:611-22 (2000) PMID:10788324
